# mmu-miR-3112-5p

Organism: Mus musculus
Source: miRTarBase
Content: experimentally tested microRNA to target interactions; genes are those of the organism named

Weak evidence from HITS-CLIP, PMID 21258322 (5):
Arvcf, Borcs7, Chmp1b2, Olr1, Zfp113

Weak evidence from HITS-CLIP, PMID 23142080 (3):
Ccr2, Morf4l1, Prok2

Weak evidence from HITS-CLIP, PMID 25083871 (2):
- Pkib (protein kinase inhibitor beta, cAMP dependent, testis specific)
- Pabpc5 (poly(A) binding protein, cytoplasmic 5)
